compound 14b [PMID: 25742366]
Type: synthetic organic

Targets:
1. peptidyl arginine deiminase 3 [PADI3] (inhibitor, irreversible inhibition, selective; human; PMID 25742366)
2. peptidyl arginine deiminase 4 [PADI4] (inhibitor, irreversible inhibition; human; PMID 25742366)